Glyoxylate cycle in Dictyostelium discoideum (Social amoeba)

Class: Carbohydrate metabolism

Sub-pathway: (S)-malate from isocitrate
Step 2 of 2: Malate synthase, gene masA, UniProt Q8T2K9, EC 2.3.3.9
  glyoxylate + acetyl-CoA + H2O => (S)-malate + CoA + H(+) [RHEA:18181]
  Cofactors: Mg(2+)
  Evidence for the pathway: by similarity
